MNXR202287: reaction in the MetaNetX namespace

Reaction: AH2 + N-acetyl-S-hydroxy-L-cysteine = A + N-acetyl-L-cysteine + H2O
Not balanced or not checked.
Compounds:
- AH2 (MNXM1105763; chebi:17499), H4*, charge 0, SMILES [H][*]([H])([H])[H]
- N-acetyl-S-hydroxy-L-cysteine (MNXM1378759; chebi:194344), C5H8NO4S, charge -1, SMILES CC(=O)N[C@@H](CSO)C(=O)[O-]
- A (MNXM35; chebi:13193), H4*, charge 0, SMILES [H][*]([H])([H])[H]
- N-acetyl-L-cysteine (MNXM98606; chebi:78236), C5H8NO3S, charge -1, SMILES CC(=O)N[C@@H](CS)C(=O)[O-]
- H2O (WATER; mnx:WATER), H2O, charge 0, SMILES [H]O[H]

The same reaction in each source database:
- Rhea 75531: N-acetyl-S-hydroxy-L-cysteine + AH2 = N-acetyl-L-cysteine + A + H2O
